neurod2 in Xenopus has role in neuron differentiation
GO-CAM causal activity model. Organism: Xenopus tropicalis.

Activities:
1. activity of neurod2 [PMID 30323019]
   is causally upstream of or within neuron differentiation [PMID 30323019]

Gene products: neurod2